A mathematical model (Saccharomyces cerevisiae)

Compartments: intracellular (size 1) GO:0005622; extracellular (size 1) GO:0005576

Species
- (1->3)-beta-D-glucan [intracellular]: symbol s_0001; initial 0.549; CHEBI:37671
- (2R,3R)-2,3-dihydroxy-3-methylpentanoate [intracellular]: symbol s_0007; initial 0.549; CHEBI:49258
- (2R,3S)-3-isopropylmalate(2-) [intracellular]: symbol s_0008; initial 0.549; CHEBI:35121
- (2S)-2-[5-amino-1-(5-phospho-beta-D-ribosyl)imidazole-4-carboxamido]succinic acid [intracellular]: symbol s_0009; initial 0.549; CHEBI:18319
- (2S)-2-isopropyl-3-oxosuccinate(2-) [intracellular]: symbol s_0010; initial 0.549; CHEBI:17214
- (6R)-5,10-methenyltetrahydrofolic acid [intracellular]: symbol s_0015; initial 0.549; CHEBI:15638
- (N(omega)-L-arginino)succinic acid [intracellular]: symbol s_0017; initial 0.549; CHEBI:15682
- (R)-2,3-dihydroxy-3-methylbutanoate [intracellular]: symbol s_0018; initial 0.549; CHEBI:49072
- (R)-5-diphosphomevalonic acid [intracellular]: symbol s_0021; initial 0.549; CHEBI:15899
- (R)-5-phosphomevalonic acid [intracellular]: symbol s_0022; initial 0.549; CHEBI:17436
- (R)-mevalonate [intracellular]: symbol s_0031; initial 0.549; CHEBI:36464
- (S)-2,3-epoxysqualene [intracellular]: symbol s_0040; initial 0.549; CHEBI:15441
- (S)-2-acetyl-2-hydroxybutanoate [intracellular]: symbol s_0042; initial 0.549; CHEBI:49256
- (S)-3-hydroxyhexacosanoyl-CoA [intracellular]: symbol s_0046; initial 0.549; CHEBI:52976
- (S)-3-hydroxypalmitoyl-CoA [intracellular]: symbol s_0052; initial 0.549; CHEBI:27402
- (S)-3-hydroxytetradecanoyl-CoA [intracellular]: symbol s_0055; initial 0.549; CHEBI:27466
- (S)-3-methyl-2-oxopentanoate [intracellular]: symbol s_0058; initial 0.549; CHEBI:35146
- (S)-dihydroorotate [intracellular]: symbol s_0064; initial 0.549; CHEBI:30864
- (S)-malate(2-) [intracellular]: symbol s_0069; initial 0.549; CHEBI:15589
- 1-(2-carboxyphenylamino)-1-deoxy-D-ribulose 5-phosphate [intracellular]: symbol s_0078; initial 0.549; CHEBI:29112
- 1-(5-phospho-D-ribosyl)-5-[(5-phospho-D-ribosylamino)methylideneamino]imidazole-4-carboxamide [intracellular]: symbol s_0079; initial 0.549; CHEBI:18302
- 1-(5-phosphoribosyl)-5'-AMP [intracellular]: symbol s_0080; initial 0.549; CHEBI:37522
- 1-acyl-sn-glycerol 3-phosphate [intracellular]: symbol s_0083; initial 0.549; CHEBI:16975
- 1-C-(indol-3-yl)glycerol 3-phosphate [intracellular]: symbol s_0088; initial 0.549; CHEBI:18299
- 1-phosphatidyl-1D-myo-inositol [intracellular]: symbol s_0090; initial 0.549; CHEBI:16749
- 1-pyrroline-3-hydroxy-5-carboxylic acid [intracellular]: symbol s_0118; initial 0.549; CHEBI:27391
- 1-pyrroline-5-carboxylate [intracellular]: symbol s_0120; initial 0.549; CHEBI:15893
- 10-formyltetrahydrofolic acid [intracellular]: symbol s_0122; initial 0.549; CHEBI:15637
- 14-demethyllanosterol [intracellular]: symbol s_0124; initial 0.549; CHEBI:18364
- 1D-myo-inositol 1-phosphate [intracellular]: symbol s_0128; initial 0.549; CHEBI:18297
- 2,5-diamino-4-hydroxy-6-(5-phosphoribosylamino)pyrimidine [intracellular]: symbol s_0145; initial 0.549; CHEBI:29114
- 2,5-diamino-6-(5-phosphono)ribitylamino-4(3H)-pyrimidinone [intracellular]: symbol s_0146; initial 0.549; CHEBI:52957
- 2-acetamido-5-oxopentanoate [intracellular]: symbol s_0149; initial 0.549; CHEBI:29123
- 2-acetyllactic acid [intracellular]: symbol s_0150; initial 0.549; CHEBI:16444
- 2-formamido-N(1)-(5-phospho-D-ribosyl)acetamidine [intracellular]: symbol s_0158; initial 0.549; CHEBI:18413
- 2-hydroxy-3-oxobutyl phosphate [intracellular]: symbol s_0163; initial 0.549; CHEBI:50606
- 2-isopropylmalate(2-) [intracellular]: symbol s_0167; initial 0.549; CHEBI:35129
- 2-isopropylmaleic acid [intracellular]: symbol s_0170; initial 0.549; CHEBI:17275
- 2-oxaloglutaric acid [intracellular]: symbol s_0180; initial 0.549; CHEBI:7814
- 2-oxoadipic acid [intracellular]: symbol s_0181; initial 0.549; CHEBI:15753
- 2-oxobutanoate [intracellular]: symbol s_0183; initial 0.549; CHEBI:16763
- 2-oxoglutarate [intracellular]: symbol s_0185; initial 0.549; CHEBI:16810
- 2-phospho-D-glyceric acid [intracellular]: symbol s_0193; initial 0.0515066; CHEBI:17835
- 2-trans,6-trans-farnesyl diphosphate [intracellular]: symbol s_0195; initial 0.549; CHEBI:17407
- 3'-phospho-5'-adenylyl sulfate [intracellular]: symbol s_0206; initial 0.549; CHEBI:17980
- 3-(4-hydroxyphenyl)pyruvate [intracellular]: symbol s_0209; initial 0.549; CHEBI:36242
- 3-(imidazol-4-yl)-2-oxopropyl dihydrogen phosphate [intracellular]: symbol s_0212; initial 0.549; CHEBI:16426
- 3-dehydro-4-methylzymosterol [intracellular]: symbol s_0215; initial 0.549; CHEBI:50593
- 3-dehydroquinate [intracellular]: symbol s_0216; initial 0.549; CHEBI:32364
- 3-dehydroshikimate [intracellular]: symbol s_0217; initial 0.549; CHEBI:16630
- 3-dehydrosphinganine [intracellular]: symbol s_0218; initial 0.549; CHEBI:17862
- 3-hydroxy-3-methylglutaryl-CoA [intracellular]: symbol s_0225; initial 0.549; CHEBI:11814
- 3-hydroxyoctadecanoyl-CoA [intracellular]: symbol s_0234; initial 0.549; CHEBI:50583
- 3-methyl-2-oxobutanoate [intracellular]: symbol s_0238; initial 0.549; CHEBI:11851
- 3-oxohexacosanoyl-CoA [intracellular]: symbol s_0247; initial 0.549; CHEBI:52977
- 3-oxooctadecanoyl-CoA [intracellular]: symbol s_0254; initial 0.549; CHEBI:50571
- 3-oxopalmitoyl-CoA [intracellular]: symbol s_0257; initial 0.549; CHEBI:15491
- 3-oxotetradecanoyl-CoA [intracellular]: symbol s_0261; initial 0.549; CHEBI:28726
- 3-phospho-D-glyceric acid [intracellular]: symbol s_0264; initial 0.363388; CHEBI:17794
- 3-phospho-D-glyceroyl dihydrogen phosphate [intracellular]: symbol s_0265; initial 0.000108759; CHEBI:16001
- 3-phosphoshikimic acid [intracellular]: symbol s_0267; initial 0.549; CHEBI:17052
- 4,4-dimethyl-5alpha-cholesta-8,14,24-trien-3beta-ol [intracellular]: symbol s_0268; initial 0.549; CHEBI:17813
- 4-methyl-2-oxopentanoate [intracellular]: symbol s_0297; initial 0.549; CHEBI:17865
- 4-phospho-L-aspartate [intracellular]: symbol s_0301; initial 0.549; CHEBI:30407
- 4alpha-methylzymosterol [intracellular]: symbol s_0302; initial 0.549; CHEBI:1949
- 4beta-methylzymosterol-4alpha-carboxylic acid [intracellular]: symbol s_0303; initial 0.549; CHEBI:50591
- 5'-adenylyl sulfate [intracellular]: symbol s_0304; initial 0.549; CHEBI:17709
- 5'-xanthylic acid [intracellular]: symbol s_0306; initial 0.549; CHEBI:15652
- 5,10-methylenetetrahydrofolate(2-) [intracellular]: symbol s_0307; initial 0.549; CHEBI:12071
- 5,6,7,8-tetrahydrofolic acid [intracellular]: symbol s_0309; initial 0.549; CHEBI:20506
- 5-[(5-phospho-1-deoxy-D-ribulos-1-ylamino)methylideneamino]-1-(5-phospho-D-ribosyl)imidazole-4-carboxamide [intracellular]: symbol s_0315; initial 0.549; CHEBI:27735
- 5-amino-1-(5-phospho-D-ribosyl)imidazole [intracellular]: symbol s_0316; initial 0.549; CHEBI:28843
- 5-amino-1-(5-phospho-D-ribosyl)imidazole-4-carboxamide [intracellular]: symbol s_0317; initial 0.549; CHEBI:18406
- 5-amino-1-(5-phospho-D-ribosyl)imidazole-4-carboxylic acid [intracellular]: symbol s_0318; initial 0.549; CHEBI:28413
- 5-amino-6-(5-phosphoribitylamino)uracil [intracellular]: symbol s_0319; initial 0.549; CHEBI:18247
- 5-amino-6-(D-ribitylamino)uracil [intracellular]: symbol s_0320; initial 0.549; CHEBI:15934
- 5-formamido-1-(5-phospho-D-ribosyl)imidazole-4-carboxamide [intracellular]: symbol s_0325; initial 0.549; CHEBI:18381
- 5-methyltetrahydrofolate(2-) [intracellular]: symbol s_0328; initial 0.549; CHEBI:18608
- 5-O-(1-carboxyvinyl)-3-phosphoshikimic acid [intracellular]: symbol s_0330; initial 0.549; CHEBI:16257
- 5-O-phosphono-alpha-D-ribofuranosyl diphosphate [intracellular]: symbol s_0331; initial 0.549; CHEBI:17111
- 5-phospho-beta-D-ribosylamine [intracellular]: symbol s_0333; initial 0.549; CHEBI:37737
- 5-phosphoribosyl-ATP [intracellular]: symbol s_0334; initial 0.549; CHEBI:20629
- 6,7-dimethyl-8-(1-D-ribityl)lumazine [intracellular]: symbol s_0335; initial 0.549; CHEBI:17601
- 7-phospho-2-dehydro-3-deoxy-D-arabino-heptonic acid [intracellular]: symbol s_0356; initial 0.549; CHEBI:18150
- acetaldehyde [intracellular]: symbol s_0366; initial 0.120104; CHEBI:15343
- acetate [intracellular]: symbol s_0369; initial 0.549; CHEBI:30089
- acetoacetyl-CoA [intracellular]: symbol s_0374; initial 0.549; CHEBI:15345
- acetyl-CoA [intracellular]: symbol s_0380; initial 0.549; CHEBI:15351
- acyl-CoA [intracellular]: symbol s_0386; initial 0.549; CHEBI:17984
- adenosine [intracellular]: symbol s_0393; initial 0.549; CHEBI:16335
- adenosine 3',5'-bismonophosphate [intracellular]: symbol s_0397; initial 0.549; CHEBI:17985
- ADP [intracellular]: symbol s_0400; initial 1.71907; CHEBI:16761
- aldehydo-D-glucose 6-phosphate [intracellular]: symbol s_0410; initial 0.549; CHEBI:15954
- alpha,alpha-trehalose [intracellular]: symbol s_0416; initial 0.549; CHEBI:16551
- alpha,alpha-trehalose 6-phosphate [intracellular]: symbol s_0419; initial 0.549; CHEBI:18283
- alpha-D-ribose 5-phosphate [intracellular]: symbol s_0427; initial 0.549; CHEBI:18189
- ammonium [intracellular]: symbol s_0430; initial 0.549; CHEBI:28938
- AMP [intracellular]: symbol s_0434; initial 1.25956; CHEBI:16027
- amylose [intracellular]: symbol s_0438; initial 0.549; CHEBI:28102
- anthranilate [intracellular]: symbol s_0439; initial 0.549; CHEBI:16567
- ATP [intracellular]: symbol s_0446; initial 1.09208; CHEBI:30616
- beta-D-glucose 6-phosphate [intracellular]: symbol s_0455; initial 0.496414; CHEBI:17719
- bicarbonate [intracellular]: symbol s_0458; initial 0.549; CHEBI:17544
- biomass [intracellular]: symbol s_0463; initial 0.549
- but-1-ene-1,2,4-tricarboxylic acid [intracellular]: symbol s_0468; initial 0.549; CHEBI:17516
- carbamoyl phosphate [intracellular]: symbol s_0469; initial 0.549; CHEBI:17672
- carbon dioxide [intracellular]: symbol s_0470; initial 1; CHEBI:16526
- CDP [intracellular]: symbol s_0481; initial 0.549; CHEBI:17239
- CDP-diacylglycerol [intracellular]: symbol s_0485; initial 0.549; CHEBI:17962
- chorismate(2-) [intracellular]: symbol s_0500; initial 0.549; CHEBI:29748
- cis-aconitate(3-) [intracellular]: symbol s_0501; initial 0.549; CHEBI:16383
- citrate(3-) [intracellular]: symbol s_0507; initial 0.549; CHEBI:16947
- CMP [intracellular]: symbol s_0511; initial 0.549; CHEBI:17361
- coenzyme A [intracellular]: symbol s_0514; initial 0.549; CHEBI:15346
- CTP [intracellular]: symbol s_0521; initial 0.549; CHEBI:37563
- D-arabinono-1,4-lactone [intracellular]: symbol s_0529; initial 0.549; CHEBI:16292
- D-arabinose [intracellular]: symbol s_0530; initial 0.549; CHEBI:17108
- D-erythro-1-(imidazol-4-yl)glycerol 3-phosphate [intracellular]: symbol s_0532; initial 0.549; CHEBI:17805
- D-erythrose 4-phosphate(2-) [intracellular]: symbol s_0533; initial 0.549; CHEBI:16897
- D-fructose 1,6-bisphosphate [intracellular]: symbol s_0537; initial 1.34278; CHEBI:16905
- D-fructose 6-phosphate [intracellular]: symbol s_0539; initial 0.104555; CHEBI:15946
- D-glucose [intracellular]: symbol s_0545; initial 0.0987587; CHEBI:17634
- D-glucose 1-phosphate [intracellular]: symbol s_0549; initial 0.549; CHEBI:16077
- D-mannose 1-phosphate [intracellular]: symbol s_0553; initial 0.549; CHEBI:35374
- D-mannose 6-phosphate [intracellular]: symbol s_0554; initial 0.549; CHEBI:17369
- D-ribulose 5-phosphate [intracellular]: symbol s_0557; initial 0.549; CHEBI:17363
- D-xylulose 5-phosphate [intracellular]: symbol s_0561; initial 0.549; CHEBI:16332
- dADP [intracellular]: symbol s_0562; initial 0.549; CHEBI:16174
- dAMP [intracellular]: symbol s_0564; initial 0.549; CHEBI:17713
- dATP [intracellular]: symbol s_0566; initial 0.549; CHEBI:16284
- dCMP [intracellular]: symbol s_0569; initial 0.549; CHEBI:15918
- decanoate [intracellular]: symbol s_0574; initial 0.549; CHEBI:27689
- decanoyl-CoA [intracellular]: symbol s_0582; initial 0.549; CHEBI:28493
- dGDP [intracellular]: symbol s_0591; initial 0.549; CHEBI:28862
- dGMP [intracellular]: symbol s_0593; initial 0.549; CHEBI:16192
- diglyceride [intracellular]: symbol s_0596; initial 0.549; CHEBI:18035
- dihydrofolic acid [intracellular]: symbol s_0601; initial 0.549; CHEBI:15633
- diphosphate [intracellular]: symbol s_0605; initial 0.549; CHEBI:18361
- dolichyl D-mannosyl phosphate [intracellular]: symbol s_0615; initial 0.549; CHEBI:15809
- dolichyl phosphate [intracellular]: symbol s_0616; initial 0.549; CHEBI:16214
- dTMP [intracellular]: symbol s_0619; initial 0.549; CHEBI:17013
- dUDP [intracellular]: symbol s_0622; initial 0.549; CHEBI:28850
- dUMP [intracellular]: symbol s_0624; initial 0.549; CHEBI:17622
- episterol [intracellular]: symbol s_0627; initial 0.549; CHEBI:23929
- ergosta-5,7,22,24(28)-tetraen-3beta-ol [intracellular]: symbol s_0632; initial 0.549; CHEBI:18249
- ergosterol [intracellular]: symbol s_0635; initial 0.549; CHEBI:16933
- ergosterol ester [intracellular]: symbol s_0641; initial 0.549; CHEBI:52320
- ethanol [intracellular]: symbol s_0650; initial 50; CHEBI:16236
- FAD [intracellular]: symbol s_0657; initial 0.549; CHEBI:16238
- FADH2 [intracellular]: symbol s_0659; initial 0.549; CHEBI:17877
- fatty acid [intracellular]: symbol s_0663; initial 0.549; CHEBI:35366
- fecosterol [intracellular]: symbol s_0669; initial 0.549; CHEBI:17038
- formate [intracellular]: symbol s_0689; initial 0.549; CHEBI:15740
- fumarate(2-) [intracellular]: symbol s_0692; initial 0.549; CHEBI:29806
- GDP [intracellular]: symbol s_0706; initial 0.549; CHEBI:17552
- GDP-alpha-D-mannose [intracellular]: symbol s_0710; initial 0.549; CHEBI:15820
- geranyl diphosphate [intracellular]: symbol s_0712; initial 0.549; CHEBI:17211
- glyceraldehyde 3-phosphate [intracellular]: symbol s_0731; initial 0.0436363; CHEBI:17138
- glycerol [intracellular]: symbol s_0732; initial 0.15; CHEBI:17754
- glycerone [intracellular]: symbol s_0734; initial 0.549; CHEBI:16016
- glycerone phosphate [intracellular]: symbol s_0735; initial 0.601873; CHEBI:16108
- glycine [intracellular]: symbol s_0740; initial 0.549; CHEBI:15428
- glycogen [intracellular]: symbol s_0743; initial 0.549; CHEBI:28087
- glyoxylate [intracellular]: symbol s_0749; initial 0.549; CHEBI:36655
- GMP [intracellular]: symbol s_0752; initial 0.549; CHEBI:17345
- GTP [intracellular]: symbol s_0755; initial 0.549; CHEBI:37565
- homocitrate(3-) [intracellular]: symbol s_0798; initial 0.549; CHEBI:36457
- homoisocitrate(3-) [intracellular]: symbol s_0800; initial 0.549; CHEBI:30904
- hydrogen peroxide [intracellular]: symbol s_0801; initial 0.549; CHEBI:16240
- hydrogen sulfide [intracellular]: symbol s_0805; initial 0.549; CHEBI:16136
- IMP [intracellular]: symbol s_0816; initial 0.549; CHEBI:17202
- inositol phosphomannosylinositol phosphoceramide [intracellular]: symbol s_0824; initial 0.549; CHEBI:53005
- inositol-P-ceramide B [intracellular]: symbol s_0828; initial 0.549; CHEBI:53004
- isocitrate(3-) [intracellular]: symbol s_0847; initial 0.549; CHEBI:16087
- isopentenyl diphosphate [intracellular]: symbol s_0850; initial 0.549; CHEBI:16584
- keto-phenylpyruvate [intracellular]: symbol s_0859; initial 0.549; CHEBI:18005
- L-2-aminoadipate(2-) [intracellular]: symbol s_0861; initial 0.549; CHEBI:17082
- L-alanine [intracellular]: symbol s_0863; initial 0.549; CHEBI:16977
- L-allysine [intracellular]: symbol s_0867; initial 0.549; CHEBI:17917
- L-arginine [intracellular]: symbol s_0873; initial 0.549; CHEBI:16467
- L-asparagine [intracellular]: symbol s_0877; initial 0.549; CHEBI:17196
- L-aspartate [intracellular]: symbol s_0881; initial 0.549; CHEBI:29991
- L-aspartate 4-semialdehyde [intracellular]: symbol s_0886; initial 0.549; CHEBI:13086
- L-citrulline [intracellular]: symbol s_0887; initial 0.549; CHEBI:16349
- L-cystathionine [intracellular]: symbol s_0888; initial 0.549; CHEBI:17482
- L-cysteine [intracellular]: symbol s_0889; initial 0.549; CHEBI:17561
- L-gamma-glutamyl phosphate [intracellular]: symbol s_0894; initial 0.549; CHEBI:17798
- L-glutamate [intracellular]: symbol s_0899; initial 0.549; CHEBI:29985
- L-glutamic 5-semialdehyde [intracellular]: symbol s_0905; initial 0.549; CHEBI:17232
- L-glutamine [intracellular]: symbol s_0907; initial 0.549; CHEBI:18050
- L-histidine [intracellular]: symbol s_0911; initial 0.549; CHEBI:15971
- L-histidinol [intracellular]: symbol s_0915; initial 0.549; CHEBI:16255
- L-histidinol phosphate [intracellular]: symbol s_0916; initial 0.549; CHEBI:16996
- L-homocysteine [intracellular]: symbol s_0917; initial 0.549; CHEBI:17588
- L-homoserine [intracellular]: symbol s_0919; initial 0.549; CHEBI:15699
- L-isoleucine [intracellular]: symbol s_0920; initial 0.549; CHEBI:17191
- L-leucine [intracellular]: symbol s_0925; initial 0.549; CHEBI:15603
- L-lysine [intracellular]: symbol s_0929; initial 0.549; CHEBI:18019
- L-methionine [intracellular]: symbol s_0933; initial 0.549; CHEBI:16643
- L-phenylalanine [intracellular]: symbol s_0936; initial 0.549; CHEBI:17295
- L-proline [intracellular]: symbol s_0939; initial 0.549; CHEBI:17203
- L-saccharopine [intracellular]: symbol s_0942; initial 0.549; CHEBI:16927
- L-serine [intracellular]: symbol s_0943; initial 0.549; CHEBI:17115
- L-threonine [intracellular]: symbol s_0949; initial 1; CHEBI:16857
- L-tryptophan [intracellular]: symbol s_0952; initial 1; CHEBI:16828
- L-tyrosine [intracellular]: symbol s_0955; initial 0.549; CHEBI:17895
- L-valine [intracellular]: symbol s_0960; initial 1; CHEBI:16414
- lanosterol [intracellular]: symbol s_0963; initial 0.549; CHEBI:16521
- laurate [intracellular]: symbol s_0968; initial 0.549; CHEBI:18262
- lauroyl-CoA [intracellular]: symbol s_0977; initial 0.549; CHEBI:15521
- lignocerate [intracellular]: symbol s_0987; initial 0.549; CHEBI:31014
- lipid [intracellular]: symbol s_1000; initial 0.549; fixed; CHEBI:18059
- malonyl-CoA [intracellular]: symbol s_1005; initial 0.549; CHEBI:15531
- mannan [intracellular]: symbol s_1011; initial 0.549; CHEBI:28808
- mannosylinositol phosphorylceramide [intracellular]: symbol s_1013; initial 0.549; CHEBI:25168
- myo-inositol [intracellular]: symbol s_1020; initial 0.549; CHEBI:17268
- myristate [intracellular]: symbol s_1028; initial 0.549; CHEBI:30807
- myristoyl-CoA [intracellular]: symbol s_1044; initial 0.549; CHEBI:15532
- N(1)-(5-phospho-D-ribosyl)glycinamide [intracellular]: symbol s_1048; initial 0.549; CHEBI:18349
- N(2)-acetyl-L-ornithine [intracellular]: symbol s_1051; initial 0.549; CHEBI:16543
- N(2)-formyl-N(1)-(5-phospho-D-ribosyl)glycinamide [intracellular]: symbol s_1052; initial 0.549; CHEBI:18272
- N(6)-(1,2-dicarboxyethyl)-AMP [intracellular]: symbol s_1053; initial 0.549; CHEBI:15919
- N-(24-hydroxytetracosanyl)sphinganine [intracellular]: symbol s_1060; initial 0.549; CHEBI:52371
- N-(5-phospho-beta-D-ribosyl)anthranilate [intracellular]: symbol s_1066; initial 0.549; CHEBI:18277
- N-acetyl-L-gamma-glutamyl phosphate [intracellular]: symbol s_1070; initial 0.549; CHEBI:16878
- N-acetyl-L-glutamate(2-) [intracellular]: symbol s_1071; initial 0.549; CHEBI:44337
- N-carbamoyl-L-aspartate [intracellular]: symbol s_1073; initial 0.549; CHEBI:32814
- N-tetracosanylsphinganine [intracellular]: symbol s_1080; initial 0.549; CHEBI:52961
- NAD(+) [intracellular]: symbol s_1082; initial 1.50326; CHEBI:15846
- NADH [intracellular]: symbol s_1087; initial 0.0867353; CHEBI:16908
- NADP(+) [intracellular]: symbol s_1091; initial 0.549; CHEBI:18009
- NADPH [intracellular]: symbol s_1096; initial 0.549; CHEBI:16474
- O-acetyl-L-homoserine [intracellular]: symbol s_1117; initial 0.549; CHEBI:16288
- O-phospho-L-homoserine [intracellular]: symbol s_1122; initial 0.549; CHEBI:15961
- octanoate [intracellular]: symbol s_1132; initial 0.549; CHEBI:25646
- octanoyl-CoA [intracellular]: symbol s_1140; initial 0.549; CHEBI:15533
- ornithine [intracellular]: symbol s_1151; initial 0.549; CHEBI:18257
- orotate [intracellular]: symbol s_1154; initial 0.549; CHEBI:30839
- orotidine 5'-(dihydrogen phosphate) [intracellular]: symbol s_1155; initial 0.549; CHEBI:15842
- oxaloacetate(2-) [intracellular]: symbol s_1156; initial 0.549; CHEBI:16452
- oxygen [intracellular]: symbol s_1160; initial 0.549; CHEBI:15379
- palmitate [intracellular]: symbol s_1170; initial 0.549; CHEBI:29889
- palmitoyl-CoA [intracellular]: symbol s_1187; initial 0.549; CHEBI:15525
- phosphate [intracellular]: symbol s_1207; initial 0.549; fixed; CHEBI:43474
- phosphatidate [intracellular]: symbol s_1215; initial 0.549; CHEBI:16337
- phosphatidyl-L-serine [intracellular]: symbol s_1219; initial 0.549; CHEBI:18303
- phosphatidyl-N,N-dimethylethanolamine [intracellular]: symbol s_1225; initial 0.549; CHEBI:52332
- phosphatidyl-N-methylethanolamine [intracellular]: symbol s_1226; initial 0.549; CHEBI:15958
- phosphatidylcholine [intracellular]: symbol s_1228; initial 0.549; CHEBI:49183
- phosphatidylethanolamine [intracellular]: symbol s_1233; initial 0.549; CHEBI:16038
- phosphoenolpyruvate [intracellular]: symbol s_1243; initial 0.0271093; CHEBI:18021
- prenyl diphosphate [intracellular]: symbol s_1257; initial 0.549; CHEBI:16057
- prephenate(2-) [intracellular]: symbol s_1258; initial 0.549; CHEBI:29934
- pyruvate [intracellular]: symbol s_1277; initial 0.0605905; CHEBI:15361
- riboflavin [intracellular]: symbol s_1283; initial 0.549; CHEBI:17015
- S-adenosyl-L-homocysteine [intracellular]: symbol s_1290; initial 0.549; CHEBI:16680
- S-adenosyl-L-methionine [intracellular]: symbol s_1293; initial 0.549; CHEBI:15414
- sedoheptulose 7-phosphate [intracellular]: symbol s_1304; initial 0.549; CHEBI:15721
- shikimate [intracellular]: symbol s_1306; initial 0.549; CHEBI:36208
- sn-glycerol 3-phosphate [intracellular]: symbol s_1315; initial 12.8511; CHEBI:15978
- sphinganine [intracellular]: symbol s_1325; initial 0.549; CHEBI:16566
- squalene [intracellular]: symbol s_1327; initial 0.549; CHEBI:15440
- stearate [intracellular]: symbol s_1329; initial 0.549; CHEBI:25629
- stearoyl-CoA [intracellular]: symbol s_1334; initial 0.549; CHEBI:15541
- succinate(2-) [intracellular]: symbol s_1338; initial 0.549; CHEBI:30031
- succinyl-CoA [intracellular]: symbol s_1342; initial 0.549; CHEBI:15380
- sulphate [intracellular]: symbol s_1347; initial 0.549; CHEBI:16189
- sulphite [intracellular]: symbol s_1349; initial 0.549; CHEBI:17359
- tetracosanoyl-CoA [intracellular]: symbol s_1355; initial 0.549; CHEBI:52974
- trans-4-hydroxy-L-proline [intracellular]: symbol s_1379; initial 0.549; CHEBI:18095
- triglyceride [intracellular]: symbol s_1399; initial 0.549; fixed; CHEBI:17855
- UDP [intracellular]: symbol s_1411; initial 0.549; CHEBI:17659
- UDP-D-glucose [intracellular]: symbol s_1415; initial 0.549; CHEBI:18066
- UMP [intracellular]: symbol s_1417; initial 0.549; CHEBI:16695
- UTP [intracellular]: symbol s_1430; initial 0.549; CHEBI:46398
- zymosterol [intracellular]: symbol s_1447; initial 0.549; CHEBI:18252
- zymosterol intermediate 1a [intracellular]: symbol s_1455; initial 0.549; CHEBI:52388
- zymosterol intermediate 1b [intracellular]: symbol s_1456; initial 0.549; CHEBI:52615
- zymosterol intermediate 1c [intracellular]: symbol s_1457; initial 0.549; CHEBI:52389
- zymosterol intermediate 2 [intracellular]: symbol s_1458; initial 0.549; CHEBI:52386
- thioredoxin disulfide [intracellular]: symbol s_1517; initial 0.549; CHEBI:18191
- thioredoxin dithiol [intracellular]: symbol s_1521; initial 0.549; CHEBI:15967
- H+ [intracellular]: symbol s_0763_b; initial 0.549; fixed; CHEBI:24636
- water [intracellular]: symbol s_1434_b; initial 0.549; fixed; CHEBI:15377
- glucose [extracellular]: symbol species_1; initial 1
- ammonium [extracellular]: symbol s_0431_b; initial 38; fixed; CHEBI:28938
- biomass [extracellular]: symbol s_0464_b; initial 24.5; fixed
- carbon dioxide [extracellular]: symbol s_0472_b; initial 1e-05; fixed; CHEBI:16526
- D-glucose [extracellular]: symbol s_0547_b; initial 11.1; fixed; CHEBI:17634
- ethanol [extracellular]: symbol s_0651_b; initial 24.5; fixed; CHEBI:16236
- H+ [extracellular]: symbol s_0766_b; initial 0.1; fixed; CHEBI:24636
- oxygen [extracellular]: symbol s_1162_b; initial 24.5; fixed; CHEBI:15379
- phosphate [extracellular]: symbol s_1209_b; initial 24.5; fixed; CHEBI:43474
- succinate(2-) [extracellular]: symbol s_1339_b; initial 1; fixed; CHEBI:30031
- sulphate [extracellular]: symbol s_1348_b; initial 42.2; fixed; CHEBI:16189

Reactions
1. 1,3-beta-glucan synthase: UDP-D-glucose [intracellular] <=> (1->3)-beta-D-glucan [intracellular] + H+ [intracellular] + UDP [intracellular]
   modifiers: (1->3)-beta-D-glucan [intracellular], H+ [intracellular], UDP [intracellular], UDP-D-glucose [intracellular]
   rate = intracellular * function_1(Keq_r_0005, Vmax_r_0005, intracellular, kmp_s_0001r_0005, kmp_s_0763_br_0005, kmp_s_1411r_0005, kms_s_1415r_0005, s_0001, s_0763_b, s_1411, s_1415)
   with Keq_r_0005 = 0.331541, Vmax_r_0005 = 6.24684, kmp_s_0001r_0005 = 0.549, kmp_s_0763_br_0005 = 0.549, kmp_s_1411r_0005 = 0.549, kms_s_1415r_0005 = 0.549
   GENE_ASSOCIATION:(YGR032W or YLR342W)
2. 1,4-alpha-glucan branching enzyme: amylose [intracellular] <=> glycogen [intracellular] + water [intracellular]
   modifiers: amylose [intracellular], glycogen [intracellular], water [intracellular]
   rate = intracellular * function_2(Keq_r_0006, Vmax_r_0006, intracellular, kmp_s_0743r_0006, kmp_s_1434_br_0006, kms_s_0438r_0006, s_0438, s_0743, s_1434_b)
   with Keq_r_0006 = 0.6039, Vmax_r_0006 = 1.58399, kmp_s_0743r_0006 = 0.549, kmp_s_1434_br_0006 = 0.549, kms_s_0438r_0006 = 0.549
   GENE_ASSOCIATION:YEL011W
3. 1-(5-phosphoribosyl)-5-[(5-phosphoribosylamino)methylideneamino)imidazole-4-carboxamide isomerase: 1-(5-phospho-D-ribosyl)-5-[(5-phospho-D-ribosylamino)methylideneamino]imidazole-4-carboxamide [intracellular] <=> 5-[(5-phospho-1-deoxy-D-ribulos-1-ylamino)methylideneamino]-1-(5-phospho-D-ribosyl)imidazole-4-carboxamide [intracellular]
   modifiers: 1-(5-phospho-D-ribosyl)-5-[(5-phospho-D-ribosylamino)methylideneamino]imidazole-4-carboxamide [intracellular], 5-[(5-phospho-1-deoxy-D-ribulos-1-ylamino)methylideneamino]-1-(5-phospho-D-ribosyl)imidazole-4-carboxamide [intracellular]
   rate = intracellular * function_3(Keq_r_0008, Vmax_r_0008, intracellular, kmp_s_0315r_0008, kms_s_0079r_0008, s_0079, s_0315)
   with Keq_r_0008 = 1.1, Vmax_r_0008 = 0.13761, kmp_s_0315r_0008 = 0.549, kms_s_0079r_0008 = 0.549
   GENE_ASSOCIATION:YIL020C
4. 1-acyl-sn-gylcerol-3-phosphate acyltransferase: 1-acyl-sn-glycerol 3-phosphate [intracellular] + acyl-CoA [intracellular] <=> coenzyme A [intracellular] + 4 H+ [intracellular] + phosphatidate [intracellular]
   modifiers: 1-acyl-sn-glycerol 3-phosphate [intracellular], acyl-CoA [intracellular], coenzyme A [intracellular], H+ [intracellular], phosphatidate [intracellular]
   rate = intracellular * function_4(Keq_r_0009, Vmax_r_0009, intracellular, kmp_s_0514r_0009, kmp_s_0763_br_0009, kmp_s_1215r_0009, kms_s_0083r_0009, kms_s_0386r_0009, s_0083, s_0386, s_0514, s_0763_b, s_1215)
   with Keq_r_0009 = 0.0999269, Vmax_r_0009 = 0.0421078, kmp_s_0514r_0009 = 0.549, kmp_s_0763_br_0009 = 0.549, kmp_s_1215r_0009 = 0.549, kms_s_0083r_0009 = 0.549, kms_s_0386r_0009 = 0.549
   GENE_ASSOCIATION:YDL052C
5. 2,5-diamino-6-ribitylamino-4(3H)-pyrimidinone 5'-phosphate deaminase: 2,5-diamino-6-(5-phosphono)ribitylamino-4(3H)-pyrimidinone [intracellular] + H+ [intracellular] + water [intracellular] <=> 5-amino-6-(5-phosphoribitylamino)uracil [intracellular] + ammonium [intracellular]
   modifiers: 2,5-diamino-6-(5-phosphono)ribitylamino-4(3H)-pyrimidinone [intracellular], 5-amino-6-(5-phosphoribitylamino)uracil [intracellular], ammonium [intracellular], H+ [intracellular], water [intracellular]
   rate = intracellular * function_5(Keq_r_0014, Vmax_r_0014, intracellular, kmp_s_0319r_0014, kmp_s_0430r_0014, kms_s_0146r_0014, kms_s_0763_br_0014, kms_s_1434_br_0014, s_0146, s_0319, s_0430, s_0763_b, s_1434_b)
   with Keq_r_0014 = 2.00364, Vmax_r_0014 = 0.00605002, kmp_s_0319r_0014 = 0.549, kmp_s_0430r_0014 = 0.549, kms_s_0146r_0014 = 0.549, kms_s_0763_br_0014 = 0.549, kms_s_1434_br_0014 = 0.549
   GENE_ASSOCIATION:YOL066C
6. 2,5-diamino-6-ribosylamino-4(3H)-pyrimidinone 5'-phosphate reductase (NADPH): 2,5-diamino-4-hydroxy-6-(5-phosphoribosylamino)pyrimidine [intracellular] + H+ [intracellular] + NADPH [intracellular] <=> 2,5-diamino-6-(5-phosphono)ribitylamino-4(3H)-pyrimidinone [intracellular] + NADP(+) [intracellular]
   modifiers: 2,5-diamino-4-hydroxy-6-(5-phosphoribosylamino)pyrimidine [intracellular], 2,5-diamino-6-(5-phosphono)ribitylamino-4(3H)-pyrimidinone [intracellular], H+ [intracellular], NADP(+) [intracellular], NADPH [intracellular]
   rate = intracellular * function_6(Keq_r_0015, Vmax_r_0015, intracellular, kmp_s_0146r_0015, kmp_s_1091r_0015, kms_s_0145r_0015, kms_s_0763_br_0015, kms_s_1096r_0015, s_0145, s_0146, s_0763_b, s_1091, s_1096)
   with Keq_r_0015 = 2.00364, Vmax_r_0015 = 0.00605002, kmp_s_0146r_0015 = 0.549, kmp_s_1091r_0015 = 0.549, kms_s_0145r_0015 = 0.549, kms_s_0763_br_0015 = 0.549, kms_s_1096r_0015 = 0.549
   GENE_ASSOCIATION:YBR153W

This is Stanford2013 - Kinetic model of yeast metabolic network (regulation) (BioModels BIOMD0000000497).

Organism: Saccharomyces cerevisiae
Publication: PMID 24324546
Annotated as: GO:0008152, GO:1901576

Stanford2013 - Kinetic model of yeast metabolic network (standard)
Large-scale model construction based on a logical layering of data such as reaction fluxes, metabolite concentrations, and kinetic constants. This model is built with regulatory information.
This model is described in the article:
Systematic construction of kinetic models from genome-scale metabolic networks.
Stanford NJ, Lubitz T, Smallbone K, Klipp E, Mendes P, Liebermeister W.
PLoS ONE 2013; 8(11): e79195
Abstract:
The quantitative effects of environmental and genetic perturbations on metabolism can be studied in silico using kinetic models. We present a strategy for large-scale model construction based on a logical layering of data such as reaction fluxes, metabolite concentrations, and kinetic constants. The resulting models contain realistic standard rate laws and plausible parameters, adhere to the laws of thermodynamics, and reproduce a predefined steady state. These features have not been simultaneously achieved by previous workflows. We demonstrate the advantages and limitations of the workflow by translating the yeast consensus metabolic network into a kinetic model. Despite crudely selected data, the model shows realistic control behaviour, a stable dynamic, and realistic response to perturbations in extracellular glucose concentrations. The paper concludes by outlining how new data can continuously be fed into the workflow and how iterative model building can assist in directing experiments. (part 1 of 14)